# cyclohexane-1,3-dione hydrolase
EC 3.7.1.10
Class: Hydrolases > Acting on carbon-carbon bonds > In ketonic substances
Systematic name: cyclohexane-1,3-dione acylhydrolase (ring-opening)
Also called: 1,3-cyclohexanedione hydrolase; cyclohexane-1,3-dione acylhydrolase (decyclizing)

Reaction
- cyclohexane-1,3-dione + H2O = 5-oxohexanoate

Reactions in KEGG
- Cyclohexane-1,3-dione + H2O <=> 5-Oxohexanoic acid (R03211)

Substrates
- cyclohexane-1,3-dione; H2O

Products
- 5-oxohexanoate

Comment
- Highly specific; does not act on other dione derivatives of cyclohexane, cyclopentane or cycloheptane.

History
- EC 3.7.1.10 created 1992

References
- Dangel W et al. Enzyme reactions involved in anaerobic cyclohexanol metabolism by a denitrifying  Pseudomonas species. Arch Microbiol 152:271-9 (1989) PMID:2505723
